Possible Homo sapiens genes, matched automatically to the figure's text: C4A, FH, MASP1, MASP2, C2, C4B

Caption: Some complement proteins can accelerate tumor growth. C5a, probably generated through the classical pathway, activates myeloid-derived suppressor cells (MDSCs). Activated MDSCs migrate to tumors and produce highly immunosuppressive reactive oxygen species (ROS) and reactive nitrogen species (RNS) that inhibit the anti-tumor T-cell response. In addition, tumor cells are protected from co attack by membrane complement regulatory proteins (mCRPs) and soluble complement inhibitors, secreted in the tumor microenvironment, such as factor H (fH) and factor I (fI). Factor H is a cofactor for fI-mediated cleavage of C3b to iC3b and accelerates the decay of the alternative pathway C3 convertase. The terminal complement complex (TCC) can be incorporated into cell membranes at sublytic doses and activate target cells. Unbroken lines connect complement proteins to their functions in tumor growth. Broken lines connect complement proteins to functions that currently can only be hypothetically linked to tumor growth.
Paper: Is complement good or bad for cancer patients? A new perspective on an old dilemma. Maciej M. Markiewski, et al. Trends Immunol. ;30(6):286-292. PMC2704572, F2
Pathway figure: Some complement proteins can accelerate tumor growth
